Pathway figure: Synthesis of inositol phosphate IP6 and inositol pyrophosphates
Paper: The inositol pyrophosphate pathway in health and diseases. Anutosh Chakraborty. Biol Rev Camb Philos Soc. 2018 May;93(2):1203-1227. PMC6383672, F2
Possible Homo sapiens genes, matched automatically to the figure's text: NUDT3, IPPK, NISCH

Caption: Synthesis of inositol phosphate IP6 and inositol pyrophosphates. Inositol hexakisphosphate kinases (IP6Ks) convert IP5, IP6 and 1-IP7 to generate 5PP-IP4, 5-IP7 and 1,5-IP8 respectively. Diphosphoinositol pentakisphosphate kinases (PPIP5Ks) primarily convert 5-IP7 to 1,5-IP8. PPIP5Ks also generate 1-IP7 from IP6, albeit to a lesser extent (dotted arrow). Diphosphoinositol polyphosphate phosphohydrolases (DIPPs) hydrolyse inositol pyrophosphates to regenerate the respective inositol phosphates. At a lower ATP/ADP ratio, IP6Ks dephosphorylate IP6 to IP5*. Only well-characterized enzymes are depicted.
